EC 2.7.1.1: hexokinase (BRENDA) (part 15 of 17)
Reaction: ATP + D-hexose = ADP + D-hexose 6-phosphate

Protein in Arabidopsis thaliana: At1g47840 (Q9FZG4) [Claeyssen 2007]; HXK1 (Q42525) [Gharbi 2007, Karve 2012, Kelly 2014]; studied in [Zhang 2010, Fukumoto 2013]; HXK1 (Q42525) (L. Heyhn. ecotype Columbia) [Van Dingenen 2019]
Function in Arabidopsis thaliana: malfunction (the repressive effects of glucose and chloramphenicol on LHCB expression are inhibited in plastid hexokinase (phxk) mutants) [Zhang 2010]; physiological function (pHXK is a node of convergence for sugar-mediated and plastid gene expression (PGE)-derived signals in Arabidopsis thaliana) [Zhang 2010]; malfunction (an glucose-dependent root hair morphology is readily observed in Arabidopsis lines that overexpress HKL1 protein and in an HXK1-deficient line, gin2-1. Seedlings of these lines produce bulbous root hairs with an enlarged base after transfer from agar plates with normal medium to plates with 6% glucose. Seedling transfer to plates with 2% glucose plus 1-aminocyclopropane-1-carboxylic acid mimics the high-glucose effect in the HKL1 overexpression line but not in HXK1-deficient line gin2-1) [Karve 2012]; malfunction (glucose-dependent developmental arrest of hkl1-1 mutants can not be rescued in the presence of 1-aminocyclopropane-1-carboxylic acid) [Karve 2012]; malfunction (D-allose activates AtABI5 expression in transgenic gin2 (mutant glucose-insensitive2-1 (gin2), which has a null mutation in the glucose sensor gene of AtHXK1) over-expressing wild-type AtHXK1 but not in gin2 over-expressing the catalytic mutant AtHXK1S177A, indicating that the D-allose phosphorylation by HXK to D-allose 6-phosphate (A6P) is the first step for the up-regulation of AtABI5 gene expression as well as D-allose-induced growth inhibition) [Fukumoto 2013]; malfunction (D-allose inhibits Arabidopsis growth but fails to trigger growth retardation in the AtHXK1 loss-of function mutant (gin2 mutant)) [Fukumoto 2013]; physiological function (increased expression of Arabidopsis hexokinase-1 decreases the expression of photosynthetic genes and the rate of transpiration and inhibits growth. Hexokinase-1 also decreases root and stem hydraulic conductivity and leaf mesophyll CO? conductance. Expression of Nicotiana tabacum aquaporin AQP1 significantly improves growth and increases the transpiration rates of hexokinase-expressing plants. This complementation occurs when both genes are expressed simultaneously in the shoot. Yet, AQP1 has only a marginal effect on the hydraulic conductivity of the double-transgenic plants) [Kelly 2014]; metabolism (the enzyme (HXK1) regulates cell proliferation and expansion early during leaf development. HXK1 is involved in sucrose-induced leaf growth stimulation, independent of GPT2 (GLUCOSE-6-PHOSPHATE/PHOSPHATE TRANSPORTER2) induction or repression of chloroplast differentiation. KINgamma is a HXK1-interacting protein) [Van Dingenen 2019]
Localisation in Arabidopsis thaliana: plastid (pHXK has a putative plastid-targeting signal sequence at its N terminus) [Zhang 2010]
Variants in Arabidopsis thaliana: S177A (D-allose activates AtABI5 expression in transgenic gin2 (mutant glucose-insensitive2-1 (gin2), which has a null mutation in the glucose sensor gene of AtHXK1) over-expressing wild-type AtHXK1 but not in gin2 over-expressing the catalytic mutant AtHXK1S177A, indicating that the D-allose phosphorylation by HXK to D-allose 6-phosphate (A6P) is the first step for the up-regulation of AtABI5 gene expression as well as D-allose-induced growth inhibition) [Fukumoto 2013]
Molecular weight in Arabidopsis thaliana: 51000 Da [Zhang 2010]
Cloning in Arabidopsis thaliana: overexpression in Lycopersicon esculentum. In normoxic conditions, HXK overexpression results in higher ADP and AMP levels only in roots of AtHXK1 transgenic plants [Gharbi 2007]; expression in Solanum lycopersicum [Kelly 2014]
Names used in Arabidopsis thaliana: ScHK2 [Claeyssen 2007]; AtHXK1 [Gharbi 2007, Fukumoto 2013]; pHXK [Zhang 2010]; plastid hexokinase [Zhang 2010]; hexokinase 1 [Karve 2012]; hexokinase-like 1 [Karve 2012]; HKL1 [Karve 2012]; Hxk1 [Karve 2012, Van Dingenen 2019]; hexokinase [Fukumoto 2013]

Protein in Catharanthus roseus: identical with Vinca rosea [Yamashita 1988]
Natural substrates and products in Catharanthus roseus: D-fructose + ATP -> D-fructose 6-phosphate + ADP (fructose metabolism) [Yamashita 1988]; D-glucose + ATP -> D-glucose 6-phosphate + ADP (glucose metabolism) [Yamashita 1988]
Substrates and products in Catharanthus roseus: CTP + D-glucose -> CDP + D-glucose 6-phosphate (35% of the activity with ATP) [Yamashita 1988]; D-fructose + ATP -> ADP + D-fructose 6-phosphate [Yamashita 1988]; D-glucose + ATP -> ADP + D-glucose 6-phosphate [Yamashita 1988]; GTP + D-glucose -> GDP + D-glucose 6-phosphate (19% of the activity with ATP) [Yamashita 1988]; UTP + D-glucose -> UDP + D-glucose 6-phosphate (23% of the activity with ATP) [Yamashita 1988]
Cofactors in Catharanthus roseus: ATP (requirement) [Yamashita 1988]
Metals and ions in Catharanthus roseus: Mg2+ (Mg2+ or Mn2+ required) [Yamashita 1988]; Mn2+ (Mg2+ or Mn2+ required) [Yamashita 1988]
Inhibitors (-) in Catharanthus roseus: ADP (4 mM: 50% inhibition) [Yamashita 1988]; AMP (weak) [Yamashita 1988]; UDP (weak) [Yamashita 1988]; UMP (very weak) [Yamashita 1988]
KM in Catharanthus roseus: 0.052 mM for ATP [Yamashita 1988]; 0.06 mM for D-glucose [Yamashita 1988]; 0.23 mM for D-fructose [Yamashita 1988]; 0.288 mM for UTP [Yamashita 1988]
Specific activity in Catharanthus roseus: 0.8 µmol/min/mg (at 30°C) [Yamashita 1988]
Source tissue in Catharanthus roseus: cell suspension culture [Yamashita 1988]
pH optimum in Catharanthus roseus: 8 [Yamashita 1988]
Temperature optimum in Catharanthus roseus: 30 °C (assay at) [Yamashita 1988]
Purification in Catharanthus roseus: partial [Yamashita 1988]

Protein in Oncorhynchus mykiss: Walbaum [Soengas 2006]; studied in [Polakof 2009a, Polakof 2009b, Karro 2017]
Substrates and products in Oncorhynchus mykiss: ATP + D-glucose -> ADP + D-glucose 6-phosphate [Polakof 2009b]
Cofactors in Oncorhynchus mykiss: ATP [Polakof 2009b]
Metals and ions in Oncorhynchus mykiss: K+ (increases the activity of glucokinase) [Polakof 2009b]
Inhibitors (-) in Oncorhynchus mykiss: glucokinase regulatory protein (inhibits competitively GCK activity with D-glucose, inhibition of glucokinase activity by glucokinase regulatory protein in vivo is enhanced by fructose 6-phosphate or sorbitol 6-phosphate) [Polakof 2009b]; not inhibited by D-glucose 6-phosphate [Polakof 2009b]
Function in Oncorhynchus mykiss: metabolism (hexokinase is functionally coupled to mitochondrial respiration) [Karro 2017]
Localisation in Oncorhynchus mykiss: mitochondrion (hexokinase is functionally coupled to mitochondrial respiration) [Karro 2017]
Source tissue in Oncorhynchus mykiss: brain [Soengas 2006]; fast twitch muscle fiber (no glucokinase transcript detected. Activity declines with both fasting and refeeding) [Soengas 2006]; hindbrain [Soengas 2006, Polakof 2009a]; hypothalamus (expression is altered by feeding conditions, especially in liver and hypothalamus where food deprivation decreases and refeeding increases expression. Activity in refed fish is higher than that of fed fish) [Soengas 2006]; kidney (activity significantly decreases with fasting) [Soengas 2006]; liver (activity significantly decreases with fasting. Activity in refed fish is higher than that of fed fish) [Soengas 2006]; midbrain (activity significantly decreases with fasting. Activity in refed fish is higher than that of fed fish) [Soengas 2006]; activities in intestine and erythrocytes are very low and probably not physiologically relevant. No activity in the heart [Soengas 2006]; telencephalon (activity in refed fish is higher than that of fed fish. Activity in refed fish is higher than that of fed fish) [Soengas 2006]; hypothalamus [Polakof 2009a]; liver [Polakof 2009a, Polakof 2009b]; cardiac muscle fiber (high hexokinase activity) [Karro 2017]
Molecular weight in Oncorhynchus mykiss: 52000 Da (SDS-PAGE) [Polakof 2009a]
Names used in Oncorhynchus mykiss: GCK [Polakof 2009a, Polakof 2009b]; glucokinase [Polakof 2009a, Polakof 2009b]

Protein in Zea mays: studied in [Claeyssen 2007]; A0A1D6MAK9, LOC103651223 (A0A1D6NCX2) [Zhang 2014a]
Substrates and products in Zea mays: ATP + D-glucose -> ADP + D-glucose 6-phosphate [Claeyssen 2007]
Inhibitors (-) in Zea mays: ADP (1 mM, 45% inhibition, enzyme from kernel. Inhibits non-cytosolic enzyme from root. No inhibition of the cytosolic enzyme from root; inhibition of non-cytosolic enzyme, no inhibition of cytosolic enzyme) [Claeyssen 2007]; D-glucose 6-phosphate (weak inhibition of enzyme from kernel. No effect on the enzyme from root; weak inhibition of enzyme from kernel, no inhibition of cytosolic and non-cytosolic enzyme from root) [Claeyssen 2007]; mannoheptulose (inhibition of non-cytosolic enzyme and cytosolic enzyme) [Claeyssen 2007]
Ki in Zea mays: 0.03 mM for ADP (non-cytosolic hexokinase from root) [Claeyssen 2007]; 0.03 mM for ADP (root, non-cytosolic enzyme) [Claeyssen 2007]; 0.5 mM for mannoheptulose (non-cytoslic hexokinase from root) [Claeyssen 2007]; 0.5 mM for mannoheptulose (non-cytosolic enzyme) [Claeyssen 2007]; 20 mM for mannoheptulose (cytosolic enzyme) [Claeyssen 2007]; 20 mM for mannoheptulose (cytosolic hexokinase from root) [Claeyssen 2007]
Function in Zea mays: in Zea mays, nine members of the hexokinase gene family are distributed on 3 of the 10 maize chromosomes [Zhang 2014a]
Expression in Zea mays: up-regulated (expression is upregulated in three-leaf stage shoots treated with exogenous abscisic acid, cytokinin, gibberellic acid, auxin, polyehtylene glycol, sodium chloride, and low temperature of 4°C) [Zhang 2014a]
Localisation in Zea mays: cytosol [Claeyssen 2007]
Source tissue in Zea mays: kernel [Claeyssen 2007]; root [Claeyssen 2007]; leaf [Zhang 2014a]; tassel [Zhang 2014a]; tassel (high expression) [Zhang 2014a]
Names used in Zea mays: HXK5 [Zhang 2014a]; HXK6 [Zhang 2014a]; Zm.5206 [Zhang 2014a]; Zm.95484 [Zhang 2014a]

Protein in Ascaris suum: studied in [Supowit 1982]
Reaction and mechanism in Ascaris suum: ATP + D-hexose = ADP + D-hexose 6-phosphate (random kinetic mechanism) [Supowit 1982]
Substrates and products in Ascaris suum: 2'-dATP + D-glucose -> 2'-dADP + D-glucose 6-phosphate (73-80% of the activity with ATP, isoenzyme Hex A, B, C) [Supowit 1982]; ATP + 2-deoxy-D-glucose -> ADP + 2-deoxy-D-glucose 6-phosphate [Supowit 1982]; CTP + D-glucose -> CDP + D-glucose 6-phosphate (11% of the activity with ATP, isoenzyme Hex C, not: isoenzyme Hex A and Hex B) [Supowit 1982]; D-fructose + ATP -> ADP + D-fructose 6-phosphate [Supowit 1982]; D-glucose + ATP -> ADP + D-glucose 6-phosphate [Supowit 1982]; not: UTP [Supowit 1982]; not: GTP [Supowit 1982]
Cofactors in Ascaris suum: ATP [Supowit 1982]
Inhibitors (-) in Ascaris suum: D-glucose 6-phosphate [Supowit 1982]
KM in Ascaris suum: 0.2 mM for ATP [Supowit 1982]; 4.7 mM for D-glucose [Supowit 1982]; 80 mM for D-fructose [Supowit 1982]
Specific activity in Ascaris suum: 6 µmol/min/mg (at 30 °C) [Supowit 1982]
Source tissue in Ascaris suum: muscle (pink-to-red muscle cuticle, fresh, freezing causes substantial loss of hexokinase activity, only one enzyme form) [Supowit 1982]
Subunits in Ascaris suum: monomer (1 * 97000-100000, SDS-PAGE) [Supowit 1982]
Molecular weight in Ascaris suum: 97000-100000 Da (gel filtration) [Supowit 1982]
Temperature optimum in Ascaris suum: 30 °C (assay at) [Supowit 1982]
pI in Ascaris suum: 5.9 [Supowit 1982]
Stability in Ascaris suum: D-glucose, 0.1 M, stabilizes, purified enzyme is extremely unstable in absence of glucose [Supowit 1982]
Storage in Ascaris suum: 4°C, 2.76 M ammonium sulfate, 0.1 M glucose, 10 mM 2-mercaptoethanol, per month, 10% loss of activity [Supowit 1982]
Purification in Ascaris suum: 146fold [Supowit 1982]

Protein in Xenopus laevis: studied in [Veiga-da-Cunha 2009, Preller 2013, Childers 2016]
Substrates and products in Xenopus laevis: ATP + D-glucose -> ADP + D-glucose 6-phosphate [Veiga-da-Cunha 2009, Childers 2016]
Cofactors in Xenopus laevis: ATP [Veiga-da-Cunha 2009]
Inhibitors (-) in Xenopus laevis: glucokinase regulatory protein [Veiga-da-Cunha 2009]; Urea [Childers 2016]
IC50 in Xenopus laevis: 1230 mM for Urea (pH 8.0, 22°C) [Childers 2016]; 1380 mM for Urea (enzyme isolated from dehydrated frogs, pH 8.0, 22°C) [Childers 2016]
KM in Xenopus laevis: 0.74 mM for D-glucose (pH 8.0, 22°C) [Childers 2016]; 1.83 mM for D-glucose (enzyme isolated from dehydrated frogs, pH 8.0, 22°C) [Childers 2016]; 4.14 mM for ATP (pH 8.0, 22°C) [Childers 2016]; 4.21 mM for ATP (enzyme isolated from dehydrated frogs, pH 8.0, 22°C) [Childers 2016]
Specific activity in Xenopus laevis: 112 µmol/min/mg (pH 8.0, 22°C) [Childers 2016]
Function in Xenopus laevis: physiological function (in frog oocytes, glycogen synthesis through the direct pathway is under the control of hexokinase. Phosphoglucomutase and UDPG-pyrophosphorylase have a modest influence, while the control exerted by glycogen synthase is null. Compared with phosphoglucomutase, UDPG-pyrophosphorylase and glycogen synthase, hexokinase has the lowest activity (0.06 mU/oocyte)) [Preller 2013]; physiological function (hexokinase from the muscle of dehydrated frogs shows a 3.4 fold higher Vmax and 2.4fold higher Km for glucose compared with control, while the Km for ATP is unaltered. Hexokinase from dehydrated frogs also shows greater phosphoserine content (20% increase) and lower phosphothreonine (22% decrease) content compared to control. Control hexokinase has a higher melting temperature than from dehydrated frogs) [Childers 2016]
Source tissue in Xenopus laevis: oocyte [Preller 2013]; muscle [Childers 2016]
Subunits in Xenopus laevis: x * 100000, SDS-PAGE [Childers 2016]
Molecular weight in Xenopus laevis: 100000 Da (x * 100000, SDS-PAGE) [Childers 2016]
Thermal stability in Xenopus laevis: 54.2 °C (melting temperature, enzyme isolated from dehydrated frogs) [Childers 2016]; 61.9 °C (melting temperature) [Childers 2016]
Purification in Xenopus laevis: from muscle [Childers 2016]
Names used in Xenopus laevis: glucokinase [Veiga-da-Cunha 2009]

Protein in Schistosoma mansoni: recombinant hexokinase [Armstrong 1996]
Substrates and products in Schistosoma mansoni: D-glucose + ATP -> ADP + D-glucose 6-phosphate [Armstrong 1996]
Cofactors in Schistosoma mansoni: ATP [Armstrong 1996]
Inhibitors (-) in Schistosoma mansoni: 1,5-Anhydro-D-glucitol 6-phosphate (less effective than glucose 6-phosphate, competitive versus ATP) [Armstrong 1996]; D-glucose 6-phosphate (competitive versus ATP; moderate inhibition) [Armstrong 1996]
Ki in Schistosoma mansoni: 0.15 mM for D-glucose 6-phosphate (at pH 8.5) [Armstrong 1996]; 0.5 mM for 1,5-Anhydro-D-glucitol 6-phosphate (at pH 8.5) [Armstrong 1996]
KM in Schistosoma mansoni: 0.13 mM for D-glucose (at pH 8.5) [Armstrong 1996]; 0.93 mM for ATP (at pH 8.5) [Armstrong 1996]
Subunits in Schistosoma mansoni: x * 55000, calculated from the amino acid sequence, x * 50400, 52 kDa with His-tag at the N-terminus, SDS-PAGE [Armstrong 1996]
Molecular weight in Schistosoma mansoni: 50400 Da (x * 55000, calculated from the amino acid sequence, x * 50400, 52 kDa with His-tag at the N-terminus, SDS-PAGE) [Armstrong 1996]; 55000 Da (x * 55000, calculated from the amino acid sequence, x * 50400, 52 kDa with His-tag at the N-terminus, SDS-PAGE) [Armstrong 1996]
pH optimum in Schistosoma mansoni: 8.5 (assay at) [Armstrong 1996]
pI in Schistosoma mansoni: 6 (analytical isoelectric focusing) [Armstrong 1996]
pH stability in Schistosoma mansoni: 6-9 (variations within the range have no substantial effect on stability during purification procedure) [Armstrong 1996]
Stability in Schistosoma mansoni: monothioglycerol stabilizes, enzyme activity is highly dependent on maintenance of free SH-groups [Armstrong 1996]
Storage in Schistosoma mansoni: -80°C, 20 mM Hepes, 1 mM EDTA, 20 mM glucose, 10 mM monothioglycerol, pH 7.5, several months, stable [Armstrong 1996]; 4°C, several days, progressive loss of activity [Armstrong 1996]
Cloning in Schistosoma mansoni: hexokinase cDNA is cloned, sequenced and expressed in Escherichia coli as a fusion protein including an N-terminal polyhistidine tag and enterokinase cleavage site [Armstrong 1996]
Purification in Schistosoma mansoni: recombinant hexokinase, expressed in Escherichia coli [Armstrong 1996]

Protein in Canis lupus familiaris: Beagle, 2-7 years old [Fernandez-Novell 2004]; studied in [Hiskett 2009]
Natural substrates and products in Canis lupus familiaris: ATP + hexose -> ADP + hexose 6-phosphate [Fernandez-Novell 2004]
Substrates and products in Canis lupus familiaris: ATP + D-glucose -> ADP + D-glucose 6-phosphate [Fernandez-Novell 2004, Hiskett 2009]
Cofactors in Canis lupus familiaris: ATP [Hiskett 2009]
Inhibitors (-) in Canis lupus familiaris: glucokinase regulatory protein (binds glucokinase in the nucleus and inhibits its activity) [Hiskett 2009]; not inhibited by D-glucose-6-phosphate [Hiskett 2009]
Specific activity in Canis lupus familiaris: activities at different substrate concentrations, overview [Fernandez-Novell 2004]; 8.4 µmol/min/mg (at 10 mM D-glucose) [Fernandez-Novell 2004]
Function in Canis lupus familiaris: physiological function (glucokinase acts as a hepatic glucose sensor that permits hepatic metabolism to respond appropriately to changes in plasma glucose concentrations) [Hiskett 2009]
Localisation in Canis lupus familiaris: cytosol (glucokinase becomes active when it is released from glucokinase regulatory protein and translocates to the cytosol) [Hiskett 2009]
Source tissue in Canis lupus familiaris: semen [Fernandez-Novell 2004]; sperm [Fernandez-Novell 2004]; spermatozoon (enzyme is located in either head and tail, in the latter in peri- and post-acrosomal zones) [Fernandez-Novell 2004]; liver [Hiskett 2009]
Subunits in Canis lupus familiaris: x * 50000, SDS-PAGE [Fernandez-Novell 2004]
Molecular weight in Canis lupus familiaris: 50000 Da (x * 50000, SDS-PAGE) [Fernandez-Novell 2004]
pH optimum in Canis lupus familiaris: 7.4 (assay at) [Fernandez-Novell 2004]
Names used in Canis lupus familiaris: glucokinase [Hiskett 2009]; HK4 [Hiskett 2009]

Protein in Physcomitrium patens: A9RE08, LOC112274677 (A9RIW3), LOC112292329 (A9S3H4), LOC112287299 (A9S9F8), LOC112278758 (A9SJG4), LOC112286038 (A9SV13), A9TDS4, A9TLJ2, LOC112274461 (A9U0F4), LOC112296150 (A9U189), HXK1 (Q6X271) (A9RE08: contains 11 hexokinase encoding genes; LOC112274677 (A9RIW3): contains 11 hexokinase encoding genes; LOC112292329 (A9S3H4): contains 11 hexokinase encoding genes; LOC112287299 (A9S9F8): contains 11 hexokinase encoding genes; LOC112278758 (A9SJG4): contains 11 hexokinase encoding genes; LOC112286038 (A9SV13): contains 11 hexokinase encoding genes; A9TDS4: contains 11 hexokinase encoding genes; A9TLJ2: contains 11 hexokinase encoding genes; LOC112274461 (A9U0F4): contains 11 hexokinase encoding genes; LOC112296150 (A9U189): contains 11 hexokinase encoding genes; HXK1 (Q6X271): contains 11 hexokinase encoding genes) [Nilsson 2011]
Function in Physcomitrium patens: malfunction (PpHXK3 is able to complement a hexokinase-deficient yeast strain) [Nilsson 2011]; malfunction (PpHXK3 is not able to complement a hexokinase-deficient yeast strain) [Nilsson 2011]
Localisation in Physcomitrium patens: chloroplast [Nilsson 2011]; cytosol [Nilsson 2011]; cytosol (using only a partial fusion protein) [Nilsson 2011]; mitochondrial membrane [Nilsson 2011]; nucleus [Nilsson 2011]
Names used in Physcomitrium patens: hexokinase [Nilsson 2011]; PpHXK1 [Nilsson 2011]; PpHXK10 [Nilsson 2011]; PpHXK11 [Nilsson 2011]; PpHXK2 [Nilsson 2011]; PpHXK3 [Nilsson 2011]; PpHXK4 [Nilsson 2011]; PpHXK5 [Nilsson 2011]; PpHXK6 [Nilsson 2011]; PpHXK7 [Nilsson 2011]; PpHXK8 [Nilsson 2011]; PpHXK9 [Nilsson 2011]

Protein in Leishmania mexicana: studied in [Pabon 2007]
Substrates and products in Leishmania mexicana: D-fructose + ATP -> D-fructose 6-phosphate + ADP [Pabon 2007]; D-glucose + ATP -> ADP + D-glucose 6-phosphate [Pabon 2007]
Inhibitors (-) in Leishmania mexicana: ADP [Pabon 2007]; D-fructose [Pabon 2007]; D-glucose 6-phosphate (moderate sensitivity to inhibition. Inhibition is competitive with respect to both ATP and glucose) [Pabon 2007]; diphosphate [Pabon 2007]
Ki in Leishmania mexicana: 0.035 mM for diphosphate (inhibition with respect to ATP) [Pabon 2007]; 0.23 mM for D-fructose (inhibition with respect to glucose) [Pabon 2007]; 0.43 mM for D-glucose 6-phosphate (inhibition with respect to glucose) [Pabon 2007]; 0.7 mM for D-glucose 6-phosphate (inhibition with respect to ATP) [Pabon 2007]; 0.723 mM for ADP (inhibition with respect to ATP) [Pabon 2007]
KM in Leishmania mexicana: 0.066 mM for D-glucose [Pabon 2007]; 0.142 mM for D-fructose [Pabon 2007]; 0.303 mM for ATP [Pabon 2007]
Localisation in Leishmania mexicana: glycosome [Pabon 2007]
Source tissue in Leishmania mexicana: amastigote (obtained from hamster lesion) [Pabon 2007]; promastigote (specific activity increases with the aging of promastigote culture (related to glucose consumption). The level of the hexokinase protein remains constant) [Pabon 2007]
pH optimum in Leishmania mexicana: 8-9 [Pabon 2007]

Protein in Macrobrachium nipponense: A0A220NLA7 [Sun 2017]
Substrates and products in Macrobrachium nipponense: ATP + D-fructose -> ADP + D-fructose 6-phosphate [Sun 2017]; ATP + D-glucose -> ADP + D-glucose 6-phosphate [Sun 2017]
Inhibitors (-) in Macrobrachium nipponense: ADP [Sun 2017]; diphosphate [Sun 2017]
Ki in Macrobrachium nipponense: 0.011 mM for diphosphate (pH 8.0, 30°C) [Sun 2017]; 0.76 mM for ADP (pH 8.0, 30°C) [Sun 2017]
KM in Macrobrachium nipponense: 0.045 mM for D-glucose (pH 8.0, 30°C) [Sun 2017]; 0.88 mM for ATP (pH 8.0, 30°C) [Sun 2017]; 79 mM for D-fructose (pH 8.0, 30°C) [Sun 2017]
Function in Macrobrachium nipponense: metabolism (key glycolytic enzyme. The enzyme is a key factor that increases the anaerobic rate, and is probably involved in the HIF-1 pathway related to highly active metabolism during hypoxia) [Sun 2017]
Source tissue in Macrobrachium nipponense: gill (moderate activity) [Sun 2017]; heart (low activity) [Sun 2017]; hepatopancreas (high activity) [Sun 2017]; intestine (low activity) [Sun 2017]; muscle (high activity) [Sun 2017]
Molecular weight in Macrobrachium nipponense: 49720 Da (calculated from sequence) [Sun 2017]
pH optimum in Macrobrachium nipponense: 8.46 [Sun 2017]
Cloning in Macrobrachium nipponense: expression in Escherichia coli BL21 (DE3) [Sun 2017]

Protein in Brassica rapa subsp. oleifera: 2 isozymes HKI and HKII [Jangra 2004]
Substrates and products in Brassica rapa subsp. oleifera: ATP + D-fructose -> ADP + D-fructose 6-phosphate (isozyme HKI, isozyme HKII is highly specific for D-fructose) [Jangra 2004]; ATP + D-glucose -> ADP + D-glucose 6-phosphate (isozyme HKI) [Jangra 2004]
Cofactors in Brassica rapa subsp. oleifera: ATP (preferred by both isozymes HKI and HKII) [Jangra 2004]
Metals and ions in Brassica rapa subsp. oleifera: Mg2+ (absolutely required for activity by both isozymes HKI and HKII) [Jangra 2004]
Inhibitors (-) in Brassica rapa subsp. oleifera: ADP (competitive versus ATP, both isozymes HKI and HKII) [Jangra 2004]; AMP (competitive versus ATP, both isozymes HKI and HKII) [Jangra 2004]; D-fructose 6-phosphate (product inhibition, both isozymes HKI and HKII) [Jangra 2004]; D-glucose 6-phosphate (product inhibition, both isozymes HKI and HKII) [Jangra 2004]
KM in Brassica rapa subsp. oleifera: 0.47 mM for D-fructose (isozyme HKII) [Jangra 2004]; 1.25 mM for D-glucose (isozyme HKI) [Jangra 2004]; 2.5 mM for D-fructose (isozyme HKI) [Jangra 2004]
Subunits in Brassica rapa subsp. oleifera: monomer (1 * 47000, isozymes HKI and HKII, SDS-PAGE) [Jangra 2004]
Molecular weight in Brassica rapa subsp. oleifera: 47000 Da (isozymes HKI and HKII, gel filtration) [Jangra 2004]
pH optimum in Brassica rapa subsp. oleifera: 8.5 (isozyme HKI) [Jangra 2004]; 9 (isozyme HKII) [Jangra 2004]
Purification in Brassica rapa subsp. oleifera: isozymes HKI and HKII, 170fold, from immature seeds, by ammonium sulfate fractionation, ion exchange chromatography, and gel filtration [Jangra 2004]
Names used in Brassica rapa subsp. oleifera: HK [Jangra 2004]

Protein in Cryptosporidium parvum: cgd6_3800 (Q5CWT5) [Yu 2014]
Substrates and products in Cryptosporidium parvum: ATP + D-fructose -> ADP + D-fructose 6-phosphate (product: 8.6% of the activity with ATP) [Yu 2014]; ATP + D-glucose -> ADP + D-glucose 6-phosphate (ATP is the preferred nucleside triphosphate) [Yu 2014]; ATP + D-mannose -> ADP + D-mannose 6-phosphate (product: 52% of the activity with ATP) [Yu 2014]; CTP + D-glucose -> CDP + D-glucose 6-phosphate [Yu 2014]; no substrates: D-galactose, sorbose. TTP, UTP, CTP and GTP show 6.5%-17.1% of the activity with ATP [Yu 2014]
Inhibitors (-) in Cryptosporidium parvum: 2-deoxy-D-glucose (competitive, compound also inhibits the parasite growth in vitro at concentrations nontoxic to host cells) [Yu 2014]
Ki in Cryptosporidium parvum: 0.34 mM for 2-deoxy-D-glucose (pH 7.5, temperature not specified in the publication) [Yu 2014]
IC50 in Cryptosporidium parvum: 5.75 mM for 2-deoxy-D-glucose (pH 7.5, temperature not specified in the publication) [Yu 2014]
KM in Cryptosporidium parvum: 0.109 mM for D-mannose (pH 7.5, temperature not specified in the publication) [Yu 2014]; 0.183 mM for D-glucose (pH 7.5, temperature not specified in the publication) [Yu 2014]; 0.673 mM for ATP (pH 7.5, temperature not specified in the publication) [Yu 2014]; 6.49 mM for D-fructose (pH 7.5, temperature not specified in the publication) [Yu 2014]
kcat in Cryptosporidium parvum: 0.02 s-1 for D-fructose (pH 7.5, temperature not specified in the publication) [Yu 2014]; 9.5 s-1 for ATP (pH 7.5, temperature not specified in the publication) [Yu 2014]; 12.1 s-1 for D-mannose (pH 7.5, temperature not specified in the publication) [Yu 2014]; 20.5 s-1 for D-glucose (pH 7.5, temperature not specified in the publication) [Yu 2014]
Source tissue in Cryptosporidium parvum: gene is expressed in all life cycle stages [Yu 2014]

References:
[Supowit 1982] Supowit, S.C.; Harris, B.G. Hexokinase from Ascaris suum muscle (1982), Methods Enzymol., 90, 21-25.
[Yamashita 1988] Yamashita, Y.; Ashihara, H. Characterization of hexokinase and fructokinase from suspension-cultured Catharanthus roseus cells (1988), Z. Naturforsch. C, 43, 827-834.
[Armstrong 1996] Armstrong, R.L.; Wilson, J.E.; Shoemaker, C.B. Purification and characterization of the hexokinase from Schistosoma mansoni, expressed in Escherichia coli (1996), Protein Expr. Purif., 8, 374-380.
[Fernandez-Novell 2004] Fernandez-Novell, J.M.; Ballester, J.; Medrano, A.; Otaegui, P.J.; Rigau, T.; Guinovart, J.J.; Rodriguez-Gil, J.E. The presence of a high-Km hexokinase activity in dog, but not in boar, sperm (2004), FEBS Lett., 570, 211-216.
[Jangra 2004] Jangra, A.P.; Malhotra, S.P.; Saharan, M.R.; Singh, R. Purification and characterization of hexokinase from developing seeds of Brassica campestris L. (2004), Physiol. Mol. Biol. Plants, 10, 217-222.
[Soengas 2006] Soengas, J.L.; Polakof, S.; Chen, X.; Sangiao-Alvarellos, S.; Moon, T.W. Glucokinase and hexokinase expression and activities in rainbow trout tissues: changes with food deprivation and refeeding (2006), Am. J. Physiol. Regul. Integr. Comp. Physiol., 291, R810-R821.
[Pabon 2007] Pabon, M.A.; Caceres, A.J.; Gualdron, M.; Quinones, W.; Avilan, L.; Concepcion, J.L. Purification and characterization of hexokinase from Leishmania mexicana (2007), Parasitol. Res., 100, 803-810.
[Claeyssen 2007] Claeyssen, E.; Rivoal, J. Isozymes of plant hexokinase: occurrence, properties and functions (2007), Phytochemistry, 68, 709-731.
[Gharbi 2007] Gharbi, I.; Ricard, B.; Rolin, D.; Maucourt, M.; Andrieu, M.H.; Bizid, E.; Smiti, S.; Brouquisse, R. Effect of hexokinase activity on tomato root metabolism during prolonged hypoxia (2007), Plant Cell Environ., 30, 508-517.
[Veiga-da-Cunha 2009] Veiga-da-Cunha, M.; Sokolova, T.; Opperdoes, F.; Van Schaftingen, E. Evolution of vertebrate glucokinase regulatory protein from a bacterial N-acetylmuramate 6-phosphate etherase (2009), Biochem. J., 423, 323-332.
[Polakof 2009a] Polakof, S.; Rodriguez-Alonso, M.; Soengas, J.L. Immunohistochemical localization of glucokinase in rainbow trout brain (2009), Comp. Biochem. Physiol. A, 153, 352-358.
[Polakof 2009b] Polakof, S.; Miguez, J.M.; Soengas, J.L. A hepatic protein modulates glucokinase activity in fish and avian liver: a comparative study (2009), J. Comp. Physiol. B, 179, 643-652.
[Hiskett 2009] Hiskett, E.K.; Suwitheechon, O.U.; Lindbloom-Hawley, S.; Boyle, D.L.; Schermerhorn, T. Lack of glucokinase regulatory protein expression may contribute to low glucokinase activity in feline liver (2009), Vet. Res. Commun., 33, 227-240.
[Nilsson 2011] Nilsson, A.; Olsson, T.; Ulfstedt, M.; Thelander, M.; Ronne, H. Two novel types of hexokinases in the moss Physcomitrella patens (2011), BMC Plant Biol., 11, 32.
[Zhang 2010] Zhang, Z.W.; Yuan, S.; Xu, F.; Yang, H.; Zhang, N.H.; Cheng, J.; Lin, H.H. The plastid hexokinase pHXK: a node of convergence for sugar and plastid signals in Arabidopsis (2010), FEBS Lett., 584, 3573-3579.
[Karve 2012] Karve, A.; Xia, X.; Moore, B.d. Arabidopsis Hexokinase-Like1 and Hexokinase1 form a critical node in mediating plant glucose and ethylene responses (2012), Plant Physiol., 158, 1965-1975.
[Fukumoto 2013] Fukumoto, T.; Kano, A.; Ohtani, K.; Inoue, M.; Yoshihara, A.; Izumori, K.; Tajima, S.; Shigematsu, Y.; Tanaka, K.; Ohkouchi, T.; Ishida, Y.; Nishizawa, Y.; Tada, Y.; Ichimura, K.; Gomi, K.; Yoo, S.D.; Sheen, J.; Akimitsu, K. Phosphorylation of D-allose by hexokinase involved in regulation of OsABF1 expression for growth inhibition in Oryza sativa L (2013), Planta, 237, 1379-1391.
[Preller 2013] Preller, A.; Wilson, C.A.; Quiroga-Roger, D.; Ureta, T. Hexokinase and not glycogen synthase controls the flux through the glycogen synthesis pathway in frog oocytes (2013), FEBS Lett., 587, 2825-2831.
[Zhang 2014a] Zhang, Z.; Zhang, J.; Chen, Y.; Li, R.; Wang, H.; Ding, L.; Wei, J. Isolation, structural analysis, and expression characteristics of the maize (Zea mays L.) hexokinase gene family (2014), Mol. Biol. Rep., 41, 6157-6166.
[Kelly 2014] Kelly, G.; Sade, N.; Attia, Z.; Secchi, F.; Zwieniecki, M.; Holbrook, N.; Levi, A.; Alchanatis, V.; Moshelion, M.; Granot, D. Relationship between hexokinase and the aquaporin PIP1 in the regulation of photosynthesis and plant growth (2014), PLoS ONE, 9, e87888.
[Childers 2016] Childers, C.L.; Storey, K.B. Post-translational regulation of hexokinase function and protein stability in the aestivating frog Xenopus laevis (2016), Protein J., 35, 61-71.
[Yu 2014] Yu, Y.; Zhang, H.; Guo, F.; Sun, M.; Zhu, G. A unique hexokinase in Cryptosporidium parvum, an apicomplexan pathogen lacking the Krebs cycle and oxidative phosphorylation (2014), Protist, 165, 701-714.
[Sun 2017] Sun, S.; Xuan, F.; Fu, H.; Zhu, J.; Ge, X. Molecular cloning and functional characterization of a hexokinase from the oriental river prawn Macrobrachium nipponense in response to hypoxia (2017), Int. J. Mol. Sci., 18, 1256 .
[Karro 2017] Karro, N.; Sepp, M.; Jugai, S.; Laasmaa, M.; Vendelin, M.; Birkedal, R. Metabolic compartmentation in rainbow trout cardiomyocytes coupling of hexokinase but not creatine kinase to mitochondrial respiration (2017), J. Comp. Physiol. B, 187, 103-116 .
[Van Dingenen 2019] Van Dingenen, J.; Vermeersch, M.; De Milde, L.; Hulsmans, S.; De Winne, N.; Van Leene, J.; Gonzalez, N.; Dhondt, S.; De Jaeger, G.; Rolland, F.; Inze, D. The role of HEXOKINASE1 in Arabidopsis leaf growth (2019), Plant Mol. Biol., 99, 79-93 .